Pathway: 5-phospho-alpha-D-ribose 1-diphosphate biosynthesis
Organism: Thermococcus kodakarensis (strain ATCC BAA-918 / JCM 12380 / KOD1) (Pyrococcus kodakaraensis (strain KOD1))

Class: Metabolic intermediate biosynthesis

Sub-pathway: 5-phospho-alpha-D-ribose 1-diphosphate from D-ribose 5-phosphate (route I)
Step 1 of 1: Ribose-phosphate pyrophosphokinase, gene prs (TK2235), UniProt O52958, EC 2.7.6.1
  D-ribose 5-phosphate + ATP = 5-phospho-alpha-D-ribose 1-diphosphate + AMP + H(+) [RHEA:15609]
  Cofactors: Mg(2+)
  Regulation: Activated by Co(2+) and Ni(2+) ions, however Mg(2+) ion shows almost no significant effect on the activity. Equally inhibited by ADP, CTP and GTP, while dTTP and UTP are less inhibitory.
  Location: Cytoplasm
  Function: Involved in the biosynthesis of the central metabolite phospho-alpha-D-ribosyl-1-pyrophosphate (PRPP) via the transfer of pyrophosphoryl group from ATP to 1-hydroxyl of ribose-5-phosphate (Rib-5-P). It can also use CTP and GTP as substrates in addition to ATP.
  Evidence for the pathway: by sequence model
